TRAF3 (TNF receptor associated factor 3)
Homo sapiens, PhosphoSitePlus regulatory sites

Protein type: UBIQUITIN LIGASE; Ubiquitin conjugating system; Ubiquitin ligase
UniProt: Q13114

Modified sites with a known effect (11):
- S9 phosphorylation: ESSKKMDsPGALQTN | process: cell growth, induced; apoptosis, inhibited; transcription, induced; signaling pathway regulation | note: induces NIK stabilization and NF-kB signaling | PMID 34255829
- T29 phosphorylation: HTDRSAGtPVFVPEQ | process: cell growth, induced; apoptosis, inhibited; transcription, induced; signaling pathway regulation | note: induces NIK stabilization and NF-kB signaling | PMID 34255829
- S75 phosphorylation: CGHRFCEsCMAALLS | process: cell growth, induced; apoptosis, inhibited; transcription, induced; signaling pathway regulation | note: induces NIK stabilization and NF-kB signaling | PMID 34255829
- Y116 phosphorylation: EILALQIyCRNESRG | function: ubiquitination | PMID 32779804
- K154 ubiquitylation: PCVRPDCkEKVLRKD | function: molecular association, regulation | protein binding: TBK1 (induced) | note: interaction between TRAF3 and Avibirnavirus VP3 was enhanced in KEK293T cells overexpressing K33 ubiquitin, TRAF3 K154 is necessary for VP3 to downregulate IFN-beta production | PMID 33975961
- K168 ubiquitylation: DLRDHVEkACKYREA | domain zf-TRAF | function: molecular association, regulation; ubiquitination; intracellular localization | process: exocytosis, induced; signaling pathway regulation | protein binding: RALGDS (induced) | note: recruitment of RCC2 to BCVs and the formation of the TRAF3?RCC2?RalA complex;  bacterial transcytosis and exocytosis in HBMECs; K33 polyubiquitination of TRAF3 Is necessary for RALGDS binding;  exocytosis of bacteria via TLR4-mediated innate immune signaling | PMID 27438768; 37733740
- K181 ubiquitylation: EATCSHCkSQVPMIA | function: molecular association, regulation; ubiquitination; intracellular localization | process: exocytosis, induced; signaling pathway regulation | note: recruitment of RCC2 to BCVs and the formation of the TRAF3?RCC2?RalA complex;  bacterial transcytosis and exocytosis in HBMECs | PMID 37733740
- S349 phosphorylation: QNWEEADsMKSSVES | function: molecular association, regulation; ubiquitination | process: transcription, induced | protein binding: TBK1 (induced) | note: virus-induced production of type I interferons, TRAF3-TBK1?induced luciferase activity of the IFN-? reporter | PMID 26928339
- K429 ubiquitylation: IRDYKRRkQEAVMGK | function: molecular association, regulation; intracellular localization | process: transcription, altered | protein binding: MAVS (induced); TBK1 (induced) | note: TRIM24-mediated antiviral immunity, VSV-induced interaction of TRAF3 with MAVS and TBK1 | PMID 32324863
- K436 ubiquitylation: KQEAVMGkTLSLYSQ | function: molecular association, regulation; intracellular localization | process: transcription, altered | protein binding: MAVS (induced); TBK1 (induced) | note: TRIM24-mediated antiviral immunity, VSV-induced interaction of TRAF3 with MAVS and TBK1 | PMID 32324863
- Y446 phosphorylation: SLYSQPFyTGYFGYK | function: ubiquitination | PMID 32779804
